MNXR180783: phospholipid: diacylglycerol acyltransferase (18:1(11Z))

Reaction: 1,2-Diacyl-sn-glycerol (1-hexadecanoyl,2-(11Z)-octadecenoyl, 16:0/18:1(11Z)) (MNXM145578) + 1-hexadecanoyl,2-(11Z)-octadecenoyl-sn-glycerol 3-phosphate (MNXM145834) = Triacylglycerol (16:0/18:1(11Z)/18:1(11Z)) (MNXM728751) + 1-hexadecanoyl-sn-glycerol 3-phosphate (MNXM732966)
Not balanced or not checked.

The same reaction in each source database:
- ModelSEED rxn35023 (phospholipid: diacylglycerol acyltransferase (18:1(11Z)); R_PLDAGAT16018111Z18111Z1): 1,2-Diacyl-sn-glycerol (1-hexadecanoyl,2-(11Z)-octadecenoyl, 16:0/18:1(11Z)) + 1-hexadecanoyl,2-(11Z)-octadecenoyl-sn-glycerol 3-phosphate = 1-hexadecanoyl-sn-glycerol 3-phosphate + Triacylglycerol (16:0/18:1(11Z)/18:1(11Z))
